Organism: Escherichia coli (strain UTI89 / UPEC)

Sub-pathway: UDP-4-deoxy-4-formamido-beta-L-arabinose from UDP-alpha-D-glucuronate
Step 1 of 3: Bifunctional polymyxin resistance protein ArnA, gene arnA (UTI89_C2537), UniProt Q1R9G0, EC 2.1.2.13, 1.1.1.305
  UDP-alpha-D-glucuronate + NAD(+) = UDP-beta-L-threo-pentopyranos-4-ulose + CO2 + NADH [RHEA:24702]
  UDP-4-amino-4-deoxy-beta-L-arabinose + (6R)-10-formyltetrahydrofolate = UDP-4-deoxy-4-formamido-beta-L-arabinose + (6S)-5,6,7,8-tetrahydrofolate + H(+) [RHEA:24706]
  Function: Bifunctional enzyme that catalyzes the oxidative decarboxylation of UDP-glucuronic acid (UDP-GlcUA) to UDP-4-keto-arabinose (UDP-Ara4O) and the addition of a formyl group to UDP-4-amino-4-deoxy-L-arabinose (UDP-L-Ara4N) to form UDP-L-4-formamido-arabinose (UDP-L-Ara4FN). The modified arabinose is attached to lipid A and is required for resistance to polymyxin and cationic antimicrobial peptides.
  Evidence for the pathway: by sequence model
Step 2 of 3: UDP-4-amino-4-deoxy-L-arabinose--oxoglutarate aminotransferase, gene arnB (UTI89_C2535), UniProt Q1R9G2, EC 2.6.1.87
  UDP-4-amino-4-deoxy-beta-L-arabinose + 2-oxoglutarate = UDP-beta-L-threo-pentopyranos-4-ulose + L-glutamate [RHEA:24710]
  Cofactors: pyridoxal 5'-phosphate
  Function: Catalyzes the conversion of UDP-4-keto-arabinose (UDP-Ara4O) to UDP-4-amino-4-deoxy-L-arabinose (UDP-L-Ara4N). The modified arabinose is attached to lipid A and is required for resistance to polymyxin and cationic antimicrobial peptides.
  Evidence for the pathway: by sequence model
Step 3 of 3: Bifunctional polymyxin resistance protein ArnA, gene arnA (UTI89_C2537), UniProt Q1R9G0, EC 2.1.2.13, 1.1.1.305
  UDP-alpha-D-glucuronate + NAD(+) = UDP-beta-L-threo-pentopyranos-4-ulose + CO2 + NADH [RHEA:24702]
  UDP-4-amino-4-deoxy-beta-L-arabinose + (6R)-10-formyltetrahydrofolate = UDP-4-deoxy-4-formamido-beta-L-arabinose + (6S)-5,6,7,8-tetrahydrofolate + H(+) [RHEA:24706]
  Function: Bifunctional enzyme that catalyzes the oxidative decarboxylation of UDP-glucuronic acid (UDP-GlcUA) to UDP-4-keto-arabinose (UDP-Ara4O) and the addition of a formyl group to UDP-4-amino-4-deoxy-L-arabinose (UDP-L-Ara4N) to form UDP-L-4-formamido-arabinose (UDP-L-Ara4FN). The modified arabinose is attached to lipid A and is required for resistance to polymyxin and cationic antimicrobial peptides.
  Evidence for the pathway: by sequence model

Pathway: UDP-4-deoxy-4-formamido-beta-L-arabinose biosynthesis (nucleotide-sugar biosynthesis) in Escherichia coli (strain UTI89 / UPEC).
